EC 1.1.1.28: D-lactate dehydrogenase (BRENDA) (part 5 of 6)

Protein in Rhodopseudomonas palustris: No. 7, grown photoanaerobically on lactate [Horikiri 2004]
Substrates and products in Rhodopseudomonas palustris: D-lactate + cytochrome c2ox -> pyruvate + cytochrome c2red [Horikiri 2004]; D-lactate + NAD+ -> pyruvate + NADH [Horikiri 2004]; DL-2-hydroxybutyrate + NAD+ -> ? + NADH (about 44% of activity against D-lactate) [Horikiri 2004]
Cofactors in Rhodopseudomonas palustris: FAD [Horikiri 2004]; NAD+ [Horikiri 2004]
Inhibitors (-) in Rhodopseudomonas palustris: oxalate (0.05 mM, about 40% residual activity) [Horikiri 2004]
Ki in Rhodopseudomonas palustris: 0.12 mM for oxalate (pH 8.0, 30°C) [Horikiri 2004]
KM in Rhodopseudomonas palustris: 0.8 mM for D-lactate (pH 8.0, 30°C) [Horikiri 2004]
Specific activity in Rhodopseudomonas palustris: 13.5 µmol/min/mg (pH 8.0, 30°C) [Horikiri 2004]
Subunits in Rhodopseudomonas palustris: tetramer (x * 57000, SDS-PAGE) [Horikiri 2004]
Molecular weight in Rhodopseudomonas palustris: 57000 Da (x * 57000, SDS-PAGE) [Horikiri 2004]; 235000 Da (gel filtration) [Horikiri 2004]
pH optimum in Rhodopseudomonas palustris: 8.5 [Horikiri 2004]
Temperature optimum in Rhodopseudomonas palustris: 50 °C [Horikiri 2004]
pI in Rhodopseudomonas palustris: 5 (isoelectric focusing) [Horikiri 2004]
Thermal stability in Rhodopseudomonas palustris: 50 °C (30 min, stable) [Horikiri 2004]; 60 °C (above, rapid decrease of activity) [Horikiri 2004]

Protein in Leuconostoc mesenteroides subsp. cremoris: studied in [Garvie 1980]; P51011 [Dartois 1995]
Natural substrates and products in Leuconostoc mesenteroides subsp. cremoris: (R)-lactate + NAD+ -> pyruvate + NADH [Garvie 1980, Dartois 1995]
Cofactors in Leuconostoc mesenteroides subsp. cremoris: NAD+ [Garvie 1980, Dartois 1995]; NADH [Garvie 1980, Dartois 1995]
Inhibitors (-) in Leuconostoc mesenteroides subsp. cremoris: ADP [Garvie 1980]; ATP [Garvie 1980]; iodoacetamide [Garvie 1980]; iodoacetate [Garvie 1980]; oxamate [Garvie 1980]
KM in Leuconostoc mesenteroides subsp. cremoris: 0.03 mM for NADH [Dartois 1995]; 0.16 mM for NAD+ [Dartois 1995]; 0.3 mM for pyruvate [Dartois 1995]; 19 mM for (R)-lactate [Dartois 1995]
Subunits in Leuconostoc mesenteroides subsp. cremoris: dimer (2 * 40000, SDS-PAGE) [Dartois 1995]
Molecular weight in Leuconostoc mesenteroides subsp. cremoris: 40000 Da (2 * 40000, SDS-PAGE) [Dartois 1995]
Cloning in Leuconostoc mesenteroides subsp. cremoris: expression in Escherichia coli [Dartois 1995]

Protein in Lactiplantibacillus plantarum subsp. plantarum: C0LJH4 [Wang 2014]
Natural substrates and products in Lactiplantibacillus plantarum subsp. plantarum: pyruvate + NADH + H+ <=> (R)-lactate + NAD+ [Wang 2014]
Cofactors in Lactiplantibacillus plantarum subsp. plantarum: NAD+ [Wang 2014]; NADH [Wang 2014]
KM in Lactiplantibacillus plantarum subsp. plantarum: 2.7 mM for pyruvate (pH 6.5, 30°C, recombinant enzyme) [Wang 2014]
kcat in Lactiplantibacillus plantarum subsp. plantarum: 91.3 s-1 for pyruvate (pH 6.5, 30°C, recombinant enzyme) [Wang 2014]
kcat/KM in Lactiplantibacillus plantarum subsp. plantarum: 34 mM-1 s-1 for pyruvate (pH 6.5, 30°C, recombinant enzyme) [Wang 2014]
Specific activity in Lactiplantibacillus plantarum subsp. plantarum: 2.51 µmol/min/mg (crude enzyme, pyruvate reduction in vivo activity, pH 6.5, 30°C) [Wang 2014]
Function in Lactiplantibacillus plantarum subsp. plantarum: ldhD transcription levels are higher than those of ldhL, EC 1.1.1.27 [Wang 2014]
Source tissue in Lactiplantibacillus plantarum subsp. plantarum: strain DSM 20174 is a DL-lactic acid producer, 1:1 ratio of L-lactic acid to D-lactic acid [Wang 2014]
pH optimum in Lactiplantibacillus plantarum subsp. plantarum: 6.5 (recombinant enzyme, pyruvate reduction assay at) [Wang 2014]
Temperature optimum in Lactiplantibacillus plantarum subsp. plantarum: 30 °C [Wang 2014]
Cloning in Lactiplantibacillus plantarum subsp. plantarum: gene ldhD, quantitative enzyme realtime PCR expression analysis during fermentation, recombinant expression of His-tagged enzyme in Escherichia coli strain BL21(DE3) [Wang 2014]
Purification in Lactiplantibacillus plantarum subsp. plantarum: recombinant His-tagged enzyme from Escherichia coli strain BL21(DE3) by nickel affinity chromatography [Wang 2014]
Names used in Lactiplantibacillus plantarum subsp. plantarum: D-nLDH [Wang 2014]; ldhd [Wang 2014]; NAD-dependent D-lactate dehydrogenase [Wang 2014]

Protein in Lactobacillus delbrueckii subsp. lactis: studied in [Garvie 1980]; mutant strain RM2-24 derived from strain NCIM 2368, which is derived from strain ATCC 8000 [Singhvi 2013]
Natural substrates and products in Lactobacillus delbrueckii subsp. lactis: (R)-lactate + NAD+ -> pyruvate + NADH [Garvie 1980]
Cofactors in Lactobacillus delbrueckii subsp. lactis: NAD+ [Garvie 1980]; NADH [Garvie 1980]
Inhibitors (-) in Lactobacillus delbrueckii subsp. lactis: ADP [Garvie 1980]; ATP [Garvie 1980]; iodoacetamide [Garvie 1980]; iodoacetate [Garvie 1980]; oxalate [Garvie 1980]; oxamate [Garvie 1980]
KM in Lactobacillus delbrueckii subsp. lactis: 20 mM for (R)-lactate [Garvie 1980]
Specific activity in Lactobacillus delbrueckii subsp. lactis: 0.15-0.25 µmol/min/mg (in vivo activity, crude enzyme, cells grown with or without peptone and (NH4)2HPO4, pH 7.3, 42°C) [Singhvi 2013]
Expression in Lactobacillus delbrueckii subsp. lactis: up-regulated (supplementation of the medium with diammonium hydrogen phosphate enhances the D-lactate dehydrogenase levels leading to increased D-lactic acid productivity) [Singhvi 2013]
Source tissue in Lactobacillus delbrueckii subsp. lactis: cell culture (42°C, addition of 5 g/l peptone and 1 g/l (NH4)2HPO4 enhance D-lactic acid production by 32%, as compared to that obtained from non supplemented media, with a productivity of 3.0 g/l/h. Lactate dehydrogenase (LDH) expression profile in the different media, and effects of various nitrogen sources on D-lactic acid production, overview) [Singhvi 2013]
pH optimum in Lactobacillus delbrueckii subsp. lactis: 7.3 (assay at) [Singhvi 2013]

Protein in Leuconostoc lactis: studied in [Garvie 1980]
Natural substrates and products in Leuconostoc lactis: (R)-lactate + NAD+ -> pyruvate + NADH [Garvie 1980]
Cofactors in Leuconostoc lactis: NAD+ [Garvie 1980]; NADH [Garvie 1980]
Inhibitors (-) in Leuconostoc lactis: ADP [Garvie 1980]; ATP [Garvie 1980]; Cu2+ [Garvie 1980]; Hg2+ [Garvie 1980]; iodoacetamide [Garvie 1980]; iodoacetate [Garvie 1980]; NAD+ [Garvie 1980]; oxamate [Garvie 1980]; p-chloromercuribenzoate [Garvie 1980]
KM in Leuconostoc lactis: 2.9 mM for NAD+ [Garvie 1980]
pH optimum in Leuconostoc lactis: 6.6-8 [Garvie 1980]
Thermal stability in Leuconostoc lactis: 45 °C (5 min, 98% inactivation) [Garvie 1980]

Protein in Eubacterium limosum: studied in [Garvie 1980, Wittenberger 1975]
Natural substrates and products in Eubacterium limosum: (R)-lactate + NAD+ -> pyruvate + NADH [Garvie 1980, Wittenberger 1975]
Cofactors in Eubacterium limosum: NAD+ [Garvie 1980, Wittenberger 1975]; NADH [Garvie 1980, Wittenberger 1975]
Inhibitors (-) in Eubacterium limosum: ADP [Garvie 1980]; ATP [Garvie 1980, Wittenberger 1975]; Hg2+ [Garvie 1980, Wittenberger 1975]; iodoacetamide [Garvie 1980]; iodoacetate [Garvie 1980]; oxamate [Garvie 1980, Wittenberger 1975]; p-chloromercuriphenyl sulfonic acid [Garvie 1980, Wittenberger 1975]
Molecular weight in Eubacterium limosum: 145000 Da (gel filtration) [Wittenberger 1975]
pH optimum in Eubacterium limosum: 5.8-6.5 [Wittenberger 1975]
Stability in Eubacterium limosum: repeated freezing and thawing, low ionic strength or pH above 6.5 cause loss of activity [Wittenberger 1975]
Storage in Eubacterium limosum: 0°C or -20°C, 0.5 M potassium phosphate buffer pH 6.2, two weeks [Wittenberger 1975]

Protein in Lactobacillus leichmannii: studied in [Garvie 1980, Findrik 2005]
Natural substrates and products in Lactobacillus leichmannii: (R)-lactate + NAD+ -> pyruvate + NADH [Garvie 1980]
Substrates and products in Lactobacillus leichmannii: 3,4-dihydroxyphenylpyruvic acid + NADH + H+ -> (R)-3,4-dihydroxyphenyllactic acid + NAD+ [Findrik 2005]
Cofactors in Lactobacillus leichmannii: NAD+ [Garvie 1980]; NADH [Garvie 1980, Findrik 2005]
Inhibitors (-) in Lactobacillus leichmannii: ADP [Garvie 1980]; ATP [Garvie 1980]; iodoacetamide [Garvie 1980]; iodoacetate [Garvie 1980]; oxamate [Garvie 1980]
KM in Lactobacillus leichmannii: 70 mM for (R)-lactate [Garvie 1980]
pH optimum in Lactobacillus leichmannii: 7.6 [Garvie 1980]
Thermal stability in Lactobacillus leichmannii: 50 °C (5 min, 50% loss of activity) [Garvie 1980]; 80 °C (5 min, 100% loss of activity) [Garvie 1980]
Application in Lactobacillus leichmannii: synthesis (enzymatic synthesis of (R)-3,4-dihydrixyphenyllactic acid, a pharmacological compound that is used for the treatment of menstrual disorders, menostasis, menorrhalgia, insomnia, blood circulation diseases and Angina pectoris. Regeneration of NADH by formate dehydrogenase system. Use of genetic algorithm as a stochastic optimization method seems to be the best choice for the optimization) [Findrik 2005]

Protein in Leuconostoc mesenteroides: studied in [Garvie 1980]; P51011 (subsp. mesenteroides strain NBRC3426) [Ishida 2006]
Natural substrates and products in Leuconostoc mesenteroides: (R)-lactate + NAD+ -> pyruvate + NADH [Garvie 1980]
Cofactors in Leuconostoc mesenteroides: NAD+ [Garvie 1980]; NADH [Garvie 1980]
Inhibitors (-) in Leuconostoc mesenteroides: ADP [Garvie 1980]; ATP [Garvie 1980]; iodoacetamide [Garvie 1980]; iodoacetate [Garvie 1980]; oxamate [Garvie 1980]
KM in Leuconostoc mesenteroides: 2.2 mM for NAD+ [Garvie 1980]
Thermal stability in Leuconostoc mesenteroides: 35 °C (stable below, Tris-HCl, pH 8.5) [Garvie 1980]; 40 °C (stable below, phosphate buffer, pH 7.5) [Garvie 1980]
Cloning in Leuconostoc mesenteroides: construction of a metabolically engineered Saccharomyces cerevisiae that produces D-lactic acid efficiently. Two copies of the D-lactate dehydrogenase gene from Leuconostoc mesenteroides subsp. mesenteroides strain NBRC3426 are introduced into the genome [Ishida 2006]
Application in Leuconostoc mesenteroides: biotechnology (construction of a metabolically engineered Saccharomyces cerevisiae that produces D-lactic acid efficiently. Two copies of the D-lactate dehydrogenase gene from Leuconostoc mesenteroides subsp. mesenteroides strain NBRC3426 are introduced into the genome. The D-lactate production reaches 61.5 g/l, the amount of glucose being transformed into D-lactic acid is 53.0% under non-neutralizing conditions. The D-lactic acid is of extremely high optical purity of 99.9% or higher) [Ishida 2006]

Protein in Haliotis cracherodii: black abalone [Long 1979]
Natural substrates and products in Haliotis cracherodii: (R)-lactate + NAD+ <=> pyruvate + NADH [Long 1979]
Substrates and products in Haliotis cracherodii: alpha-ketobutyrate + NADH -> 2-hydroxybutyrate + NAD+ [Long 1979]
Cofactors in Haliotis cracherodii: NAD+ [Long 1979]; NADH [Long 1979]
Inhibitors (-) in Haliotis cracherodii: pyruvate [Long 1979]
KM in Haliotis cracherodii: 0.02 mM for NADH [Long 1979]; 0.1 mM for NAD+ [Long 1979]; 0.16 mM for pyruvate [Long 1979]; 1.9 mM for (R)-lactate [Long 1979]; 4.4 mM for alpha-Ketobutyrate [Long 1979]
Source tissue in Haliotis cracherodii: foot [Long 1979]
Subunits in Haliotis cracherodii: dimer (2 * 35000-40000, analytical ultracentrifugation) [Long 1979]
pH optimum in Haliotis cracherodii: 6 (pyruvate reduction) [Long 1979]; 8.2-9.7 ((R)-lactate oxidation) [Long 1979]

Protein in Lactobacillus acidophilus: studied in [Garvie 1980]
Natural substrates and products in Lactobacillus acidophilus: (R)-lactate + NAD+ -> pyruvate + NADH [Garvie 1980]
Cofactors in Lactobacillus acidophilus: NAD+ [Garvie 1980]; NADH [Garvie 1980]
Inhibitors (-) in Lactobacillus acidophilus: ADP [Garvie 1980]; ATP [Garvie 1980]; iodoacetamide [Garvie 1980]; iodoacetate [Garvie 1980]; oxamate [Garvie 1980]
KM in Lactobacillus acidophilus: 0.16 mM for NADH [Garvie 1980]; 1250 mM for (R)-lactate [Garvie 1980]
pH optimum in Lactobacillus acidophilus: 7.3 [Garvie 1980]
Thermal stability in Lactobacillus acidophilus: 45 °C (5 min, 98% inactivation) [Garvie 1980]

Protein in Enterococcus faecium: studied in [Stoll 1998]
Natural substrates and products in Enterococcus faecium: (R)-lactate + NAD+ -> pyruvate + NADH [Stoll 1998]
Substrates and products in Enterococcus faecium: pyruvate + NADPH + H+ <=> (R)-lactate + NADP+ [Stoll 1998]
Cofactors in Enterococcus faecium: NAD+ [Stoll 1998]; NADH [Stoll 1998]
Activators (+) in Enterococcus faecium: 2-mercaptoethanol (strongly reducing enviroment required) [Stoll 1998]; acetate [Stoll 1998]; phosphate [Stoll 1998]
KM in Enterococcus faecium: 0.0035 mM for NADPH [Stoll 1998]; 0.019 mM for NADH [Stoll 1998]; 1.5 mM for pyruvate [Stoll 1998]
Crystal structure in Enterococcus faecium: hexagonal and tetragonal crystal forms, tetragonal form diffracted to 3.0 A resolution [Stoll 1998]
Cloning in Enterococcus faecium: expression in Escherichia coli as thioredoxin fusion protein [Stoll 1998]

Protein in Aquifex aeolicus: ldhA (O66939) [Antonyuk 2009]
Natural substrates and products in Aquifex aeolicus: D-lactate + NAD+ <=> pyruvate + NADH [Antonyuk 2009]
Substrates and products in Aquifex aeolicus: D-lactate + NAD+ <=> pyruvate + NADH (during oxidation of NADH to NAD+, NADH transfers a hydride ion to pyruvate, in the reverse reaction NAD+ receives a hydride ion from lactate, D-lactate binding structure, overview; product: pyruvate binding structure, overview) [Antonyuk 2009]; each subunit of the homodimer in a closed conformation binds NADH to the coenzyme-binding domain and a lactate or pyruvate molecule at the interdomain active-site cleft, structure, overview [Antonyuk 2009]
Cofactors in Aquifex aeolicus: cofactor binding structure, each subunit of the homodimer in a closed conformation binds the NADH cofactor to the coenzyme-binding domain [Antonyuk 2009]; NAD+ [Antonyuk 2009]; NADH [Antonyuk 2009]
Function in Aquifex aeolicus: evolution (two evolutionarily distinct families of LDH enzymes perform the oxidation of NADH/reduction of NAD+ to yield a product that differs only in its chirality: L-lactate or D-lactate) [Antonyuk 2009]
Subunits in Aquifex aeolicus: dimer (biologically significant unit in the D-LDH enzymes is probably a homodimer) [Antonyuk 2009]
Crystal structure in Aquifex aeolicus: purified recombinant enzyme in fully closed formation with lactate or pyruvate bound to the active site of each subunit of the functional dimer, 0.001 ml of protein solution containing 20.3 mg/ml protein in 20 mM Tris-HCl buffer pH 8.0 containing 150 mM NaCl, is mixed with 0.001 ml of reservoir solution containing 0.1 M MES buffer, pH 6.0, and 25% w/v PEG 200, 10 days, method optimization, X-ray diffraction structure determination and analysis at 2.12 A resolution, molecular replacement and structure modelling [Antonyuk 2009]
Cloning in Aquifex aeolicus: expression of D-LDH in Escherichia coli strain Rosetta (DE3) [Antonyuk 2009]
Purification in Aquifex aeolicus: recombinant D-LDH from Escherichia coli strain Rosetta (DE3) by ultracentrifugation, anion exchange and hydroxyapatite chromatography, followed by gel filtration [Antonyuk 2009]
Names used in Aquifex aeolicus: D-LDH [Antonyuk 2009]

Protein in Globisporangium debaryanum: studied in [LeJohn 1975]
Reaction and mechanism in Globisporangium debaryanum: (R)-lactate + NAD+ = pyruvate + NADH + H+ (binary-binary mechanism with either NAD+ or NADH as the first substrate) [LeJohn 1975]
Natural substrates and products in Globisporangium debaryanum: (R)-lactate + NAD+ <=> pyruvate + NADH [LeJohn 1975]
Cofactors in Globisporangium debaryanum: NAD+ [LeJohn 1975]; NADH [LeJohn 1975]
Activators (+) in Globisporangium debaryanum: fructose 1,6-diphosphate [LeJohn 1975]
Source tissue in Globisporangium debaryanum: mycelium [LeJohn 1975]
Molecular weight in Globisporangium debaryanum: 98000 Da (sucrose density gradient sedimentation) [LeJohn 1975]; 115000 Da (gel filtration) [LeJohn 1975]
Storage in Globisporangium debaryanum: -20°C, for at least 2 years [LeJohn 1975]; 4°C, several weeks [LeJohn 1975]

Protein in Aeropyrum pernix: loxD (Q9YEU4) (gene APE_0487; gene APE_0487) [Shibahara 2011]
Natural substrates and products in Aeropyrum pernix: (R)-lactate + NAD+ <=> pyruvate + NADH + H+ [Shibahara 2011]
Cofactors in Aeropyrum pernix: NAD+ [Shibahara 2011]; NADH [Shibahara 2011]
Subunits in Aeropyrum pernix: monomer (1 * 59000, recombinant enzyme, SDS-PAGE) [Shibahara 2011]
Molecular weight in Aeropyrum pernix: 59000 Da (1 * 59000, recombinant enzyme, SDS-PAGE) [Shibahara 2011]; 61000 Da (recombinant enzyme, gel filtration) [Shibahara 2011]
Crystal structure in Aeropyrum pernix: purified recombinant enzyme, hanging drop vapour diffusion method, mixing of 0.002 ml of 15 mg/ml protein in 10 mM potassium phosphate, pH 7.0, with 0.002 ml of reservoir solution containing 14.4% PEG 8000, 80 mM cacodylate pH 6.5, 160 mM calcium acetate and 20% glycerol, and equilibration against 0.1 ml of reservoir solution, 25°C, 2 weeks, X-ray diffraction structure determination and analysis at 2.0 A resolution [Shibahara 2011]
Cloning in Aeropyrum pernix: gene APE_0487, expression in Escherichia coli strain Rosetta-gami 2 (DE3) [Shibahara 2011]
Purification in Aeropyrum pernix: recombinant enzyme from Escherichia coli strain Rosetta-gami 2 (DE3) by nickel affnity chromatography and gel filtration [Shibahara 2011]
Names used in Aeropyrum pernix: DLDH [Shibahara 2011]

Protein in Rattus norvegicus: Ldhd (A0A0G2K1W9) [Chen 2015]
Natural substrates and products in Rattus norvegicus: (R)-lactate + NAD+ <=> pyruvate + NADH + H+ [Chen 2015]
Substrates and products in Rattus norvegicus: (R)-lactate + NAD+ <=> pyruvate + NADH + H+ (development of an assay system of D-lactate with good precision, accuracy, and sensitivity for the determination of D-lactate concentrations in rat serum. D-Lactate dehydrogenase (D-LDH) is utilized to catalyze D-lactate and NAD+ to pyruvate and NADH, analysis of D-lactate by HPLC, respectively. Structure of the enzymatic assay system with a UV-LED fluorescent spectrometer, and method optimization and validation, overview) [Chen 2015]
Cofactors in Rattus norvegicus: cytochrome c [Chen 2015]; FAD [Chen 2015]; NAD+ [Chen 2015]
Source tissue in Rattus norvegicus: blood serum [Chen 2015]
pH optimum in Rattus norvegicus: 8.5 [Chen 2015]
Temperature optimum in Rattus norvegicus: 25 °C [Chen 2015]
Names used in Rattus norvegicus: D-LDH [Chen 2015]; ldhd [Chen 2015]

Protein in Lacticaseibacillus casei: studied in [Garvie 1980]
Natural substrates and products in Lacticaseibacillus casei: (R)-lactate + NAD+ -> pyruvate + NADH [Garvie 1980]
Cofactors in Lacticaseibacillus casei: NAD+ [Garvie 1980]; NADH [Garvie 1980]
Inhibitors (-) in Lacticaseibacillus casei: ADP [Garvie 1980]; ATP [Garvie 1980]; iodoacetamide [Garvie 1980]; iodoacetate [Garvie 1980]; oxamate [Garvie 1980]
KM in Lacticaseibacillus casei: 0.001 mM for NADH [Garvie 1980]

Protein in Staphylococcus haemolyticus / Staphylococcus hominis / Staphylococcus warneri: studied in [Garvie 1980]
Natural substrates and products in Staphylococcus haemolyticus / Staphylococcus hominis / Staphylococcus warneri: (R)-lactate + NAD+ -> pyruvate + NADH [Garvie 1980]
Cofactors in Staphylococcus haemolyticus / Staphylococcus hominis / Staphylococcus warneri: NAD+ [Garvie 1980]; NADH [Garvie 1980]
Inhibitors (-) in Staphylococcus haemolyticus / Staphylococcus hominis / Staphylococcus warneri: ADP [Garvie 1980]; ATP [Garvie 1980]; iodoacetamide [Garvie 1980]; iodoacetate [Garvie 1980]; oxamate [Garvie 1980]
Thermal stability in Staphylococcus haemolyticus / Staphylococcus hominis / Staphylococcus warneri: 50 °C (10 min, inactivation) [Garvie 1980]

Protein in Klebsiella aerogenes: studied in [Garvie 1980, Pascal 1964]
Natural substrates and products in Klebsiella aerogenes: (R)-lactate + NAD+ -> pyruvate + NADH [Garvie 1980]
Cofactors in Klebsiella aerogenes: NAD+ [Garvie 1980]; NADH [Garvie 1980]
Inhibitors (-) in Klebsiella aerogenes: ADP [Garvie 1980]; ATP [Garvie 1980]; iodoacetamide [Garvie 1980]; iodoacetate [Garvie 1980]; oxamate [Garvie 1980]

Protein in Lactobacillus jugurt-helveticus / Lactobacillus vermiforme / Lactococcus lactis / Lentilactobacillus buchneri / Leuconostoc mesenteroides subsp. dextranicum / Levilactobacillus brevis / Mammalia / Mycoplasma sp. / Oenococcus oeni / Pediococcus damnosus / Pediococcus inopinatus / Selenomonas ruminantium / Staphylococcus aureus / Weissella confusa / Weissella paramesenteroides / Weissella viridescens: studied in [Garvie 1980]
Natural substrates and products in Lactobacillus jugurt-helveticus / Lactobacillus vermiforme / Lactococcus lactis / Lentilactobacillus buchneri / Leuconostoc mesenteroides subsp. dextranicum / Levilactobacillus brevis / Mammalia / Mycoplasma sp. / Oenococcus oeni / Pediococcus damnosus / Pediococcus inopinatus / Selenomonas ruminantium / Staphylococcus aureus / Weissella confusa / Weissella paramesenteroides / Weissella viridescens: (R)-lactate + NAD+ -> pyruvate + NADH [Garvie 1980]
Cofactors in Lactobacillus jugurt-helveticus / Lactobacillus vermiforme / Lactococcus lactis / Lentilactobacillus buchneri / Leuconostoc mesenteroides subsp. dextranicum / Levilactobacillus brevis / Mammalia / Mycoplasma sp. / Oenococcus oeni / Pediococcus damnosus / Pediococcus inopinatus / Selenomonas ruminantium / Staphylococcus aureus / Weissella confusa / Weissella paramesenteroides / Weissella viridescens: NAD+ [Garvie 1980]; NADH [Garvie 1980]
Inhibitors (-) in Lactobacillus jugurt-helveticus / Lactobacillus vermiforme / Lactococcus lactis / Lentilactobacillus buchneri / Leuconostoc mesenteroides subsp. dextranicum / Levilactobacillus brevis / Mammalia / Mycoplasma sp. / Oenococcus oeni / Pediococcus damnosus / Pediococcus inopinatus / Selenomonas ruminantium / Staphylococcus aureus / Weissella confusa / Weissella paramesenteroides / Weissella viridescens: ADP [Garvie 1980]; ATP [Garvie 1980]; iodoacetamide [Garvie 1980]; iodoacetate [Garvie 1980]; oxamate [Garvie 1980]

Protein in Cerastoderma edule: bivalve mollusc [Jaenicke 1981]
Natural substrates and products in Cerastoderma edule: (R)-lactate + NAD+ -> pyruvate + NADH [Jaenicke 1981]
Cofactors in Cerastoderma edule: NAD+ [Jaenicke 1981]; NADH [Jaenicke 1981]
Source tissue in Cerastoderma edule: foot (plus adductor muscle) [Jaenicke 1981]; gill [Jaenicke 1981]
Subunits in Cerastoderma edule: dimer (2 * 35000, analytical ultracentrifugation) [Jaenicke 1981]
Molecular weight in Cerastoderma edule: 35000 Da (2 * 35000, analytical ultracentrifugation) [Jaenicke 1981]; 68000-70000 Da (gel filtration, analytical ultracentrifugation) [Jaenicke 1981]

Protein in Elongisporangium undulatum / Sapromyces elongatus: studied in [LeJohn 1975]
Reaction and mechanism in Elongisporangium undulatum / Sapromyces elongatus: (R)-lactate + NAD+ = pyruvate + NADH + H+ (binary-binary mechanism with either NAD+ or NADH as the first substrate) [LeJohn 1975]
Natural substrates and products in Elongisporangium undulatum / Sapromyces elongatus: (R)-lactate + NAD+ <=> pyruvate + NADH [LeJohn 1975]
Cofactors in Elongisporangium undulatum / Sapromyces elongatus: NAD+ [LeJohn 1975]; NADH [LeJohn 1975]
Activators (+) in Elongisporangium undulatum / Sapromyces elongatus: fructose 1,6-diphosphate [LeJohn 1975]
Source tissue in Elongisporangium undulatum / Sapromyces elongatus: mycelium [LeJohn 1975]
Storage in Elongisporangium undulatum / Sapromyces elongatus: -20°C, for at least 2 years [LeJohn 1975]; 4°C, several weeks [LeJohn 1975]

Protein in Allomyces sp.: studied in [Purohit 1972]
Natural substrates and products in Allomyces sp.: (R)-lactate + NAD+ -> pyruvate + NADH [Purohit 1972]
Cofactors in Allomyces sp.: NAD+ [Purohit 1972]; NADH [Purohit 1972]
Inhibitors (-) in Allomyces sp.: ATP [Purohit 1972]; NAD+ [Purohit 1972]
Stability in Allomyces sp.: glycerol and reducing agents stabilize [Purohit 1972]
Storage in Allomyces sp.: -20°C, 50% glycerol, 2 months [Purohit 1972]
Purification in Allomyces sp.: partial [Purohit 1972]

Protein in Arabidopsis thaliana: studied in [Wienstroer 2012]
Natural substrates and products in Arabidopsis thaliana: (R)-lactate + NAD+ <=> pyruvate + NADH + H+ [Wienstroer 2012]
Cofactors in Arabidopsis thaliana: NAD+ [Wienstroer 2012]; NADH [Wienstroer 2012]
Source tissue in Arabidopsis thaliana: leaf [Wienstroer 2012]; seedling [Wienstroer 2012]
Variants in Arabidopsis thaliana: at media D-lactate concentrations greater than 5-10 mM the development of wild-type plants is arrested shortly after germination whereas plants overexpressing the endogenous D-lactate dehydrogenase detoxify D-lactate to pyruvate and survive, phenotypes, overview [Wienstroer 2012]
Application in Arabidopsis thaliana: molecular biology (D-lactate dehydrogenase is useful as a marker gene allowing positive selection of transgenic plants) [Wienstroer 2012]
Names used in Arabidopsis thaliana: D-LDH [Wienstroer 2012]

Protein in Pediococcus acidilactici DSM 20284: studied in [Mu 2012]; ldhD (E0NDE9) [Lee 2019]
Natural substrates and products in Pediococcus acidilactici DSM 20284: (R)-lactate + NAD+ <=> pyruvate + NADH + H+ [Mu 2012]; phenylpyruvate + NADH + H+ -> (R)-3-phenyllactate + NAD+ [Mu 2012]
Substrates and products in Pediococcus acidilactici DSM 20284: 2-oxobutanoate + NADH + H+ -> 2-hydroxybutanoate + NAD+ [Lee 2019]; 3-methyl-2-oxobutanoate + NADH + H+ -> 2-hydroxy-3-methylbutanoate + NAD+ [Lee 2019]; phenylpyruvate + NADH + H+ -> (R)-3-phenyllactate + NAD+ [Lee 2019]

Protein in Heterostelium pallidum: slime mold [Garland 1967]
Natural substrates and products in Heterostelium pallidum: (R)-lactate + NAD+ -> pyruvate + NADH [Garland 1967]
Cofactors in Heterostelium pallidum: NAD+ [Garland 1967]; NADH [Garland 1967]
Inhibitors (-) in Heterostelium pallidum: pyruvate (some salt solutions influence the susceptibility to inhibition by pyruvate) [Garland 1967]
Source tissue in Heterostelium pallidum: vegetative [Garland 1967]

Protein in Saccharomyces cerevisiae: studied in [Hachiya 2004, Minenko 2006]
Natural substrates and products in Saccharomyces cerevisiae: interactin of enzyme with F-actin in vivo, playing an important role in the yeast cell morphology [Hachiya 2004]
Localisation in Saccharomyces cerevisiae: mitochondrion (D-lactate dehydrogenase is inserted into the inner membrane of mitochondria through its transmembrane domain located close to the N-terminus of the polypeptide chain in such a way that the protein globule is exposed in the intermembrane space) [Minenko 2006]
Variants in Saccharomyces cerevisiae: enzyme deletion mutant, sensitive to osmotic conditions indicating an aktin disfunction [Hachiya 2004]
Subunits in Saccharomyces cerevisiae: interaction of enzyme with F-actin in vivo and in vitro [Hachiya 2004]
Cloning in Saccharomyces cerevisiae: Use of the addressing sequence of yeast D-lactate dehydrogenase for insertion of CYP11A1p into the inner membrane of yeast mitochondria [Minenko 2006]

References:
[Garvie 1980] Garvie, E.I. Bacterial lactate dehydrogenases (1980), Microbiol. Rev., 44, 106-139.
[Jaenicke 1981] Jaenicke, R.; Muller, K.; Gδde, G. Dimeric lactic dehydrogenase from the bivalve mollusc Cardium edule (1981), Naturwissenschaften, 68, 205-206.
[LeJohn 1975] LeJohn, H.B.; Stevenson, R.M. D(-)-lactate dehydrogenase from fungi (1975), Methods Enzymol., 41B, 293-298.
[Garland 1967] Garland, R.C.; Kaplan, N.O. Salt-induced alteration of D(-) lactate dehydrogenase from Polyspondylium pallidum (1967), Biochem. Biophys. Res. Commun., 26, 679-685.
[Pascal 1964] Pascal, M.C.; Pichinoty, F. Sur la configuration du lactate produit au cours de la fermentation du glucose par quelques enterobacteries (1964), Ann. Inst. Pasteur (Paris), 107, 55-62.
[Long 1979] Long, G.L.; Ellington, W.R.; Duda, T.F. Comparative enzymology and physiological role of D-lactate dehydrogenase from the foot muscle of two gastropod molluscs (1979), J. Exp. Zool., 207, 237-248.
[Wittenberger 1975] Wittenberger, C.L. D(-)-Lactate dehydrogenase from butyribacterium rettgeri (1975), Methods Enzymol., 41B, 299-303.
[Purohit 1972] Purohit, K.; Turian, G. D(-)-lactate dehydrogenase from Allomyces. Partial purification and allosteric properties (1972), Arch. Mikrobiol., 84, 287-300.
[Dartois 1995] Dartois, V.; Phalip, V.; Schmitt, P.; Divies, C. Purification, properties and DNA sequence of the D-lactate dehydrogenase from Leuconostoc mesenteroides subsp. cremoris (1995), Res. Microbiol., 146, 291-302.
[Stoll 1998] Stoll, V.S.; Manohar, A.V.; Gillon, W.; MacFarlane, E.L.; Hynes, R.C.; Pai, E.F. A thioredoxin fusion protein of VanH, a D-lactate dehydrogenase from Enterococcus faecium: cloning, expression, purification, kinetic analysis, and crystallization (1998), Protein Sci., 7, 1147-1155.
[Hachiya 2004] Hachiya, N.S.; Sakasegawa, Y.; Jozuka, A.; Tsukita, S.; Kaneko, K. Interaction of D-lactate dehydrogenase protein 2 (Dld2p) with F-actin: implication for an alternative function of Dld2p (2004), Biochem. Biophys. Res. Commun., 319, 78-82.
[Horikiri 2004] Horikiri, S.; Aizawa, Y.; Kai, T.; Amachi, S.; Shinoyama, H.; Fujii, T. Electron acquisition system constructed from an NAD-independent D-lactate dehydrogenase and cytochrome c2 in Rhodopseudomonas palustris No. 7 (2004), Biosci. Biotechnol. Biochem., 68, 516-522.
[Minenko 2006] Minenko, A.N.; Luzikov, V.N.; Kovaleva, I.E. Use of the addressing sequence of yeast D-lactate dehydrogenase for insertion of CYP11A1p into the inner membrane of yeast mitochondria (2006), Biochemistry, 71, 32-38.
[Findrik 2005] Findrik, Z.; Poljanac, M.; Vasic-Racki, D. Modelling and optimization of the (R)-(+)-3,4-dihydroxyphenyllactic acid production catalyzed with D-lactate dehydrogenase from Lactobacillus leishmannii using genetic algorithm (2005), Chem. Biochem. Eng. Q., 19, 351-358.
[Ishida 2006] Ishida, N.; Suzuki, T.; Tokuhiro, K.; Nagamori, E.; Onishi, T.; Saitoh, S.; Kitamoto, K.; Takahashi, H. D-lactic acid production by metabolically engineered Saccharomyces cerevisiae (2006), J. Biosci. Bioeng., 101, 172-177.
[Antonyuk 2009] Antonyuk, S.V.; Strange, R.W.; Ellis, M.J.; Bessho, Y.; Kuramitsu, S.; Inoue, Y.; Yokoyama, S.; Hasnain, S.S. Structure of D-lactate dehydrogenase from Aquifex aeolicus complexed with NAD+ and lactic acid (or pyruvate) (2009), Acta Crystallogr. Sect. F, 65, 1209-1213.
[Shibahara 2011] Shibahara, T.; Satomura, T.; Kawakami, R.; Ohshima, T.; Sakuraba, H. Crystallization and preliminary X-ray analysis of a dye-linked D-lactate dehydrogenase from the aerobic hyperthermophilic archaeon Aeropyrum pernix (2011), Acta Crystallogr. Sect. F, 67, 1425-1427.
[Mu 2012] Mu, W.; Yu, S.; Jiang, B.; Li, X. Characterization of D-lactate dehydrogenase from Pediococcus acidilactici that converts phenylpyruvic acid into phenyllactic acid (2012), Biotechnol. Lett., 34, 907-911.
[Wienstroer 2012] Wienstroer, J.; Engqvist, M.K.; Kunz, H.H.; Fluegge, U.I.; Maurino, V.G. D-Lactate dehydrogenase as a marker gene allows positive selection of transgenic plants (2012), FEBS Lett., 586, 36-40.
[Wang 2014] Wang, L.; Cai, Y.; Zhu, L.; Guo, H.; Yu, B. Major role of NAD-dependent lactate dehydrogenases in the production of L-lactic acid with high optical purity by the thermophile Bacillus coagulans (2014), Appl. Environ. Microbiol., 80, 7134-7141.
[Singhvi 2013] Singhvi, M.; Jadhav, A.; Gokhale, D. Supplementation of medium with diammonium hydrogen phosphate enhanced the D-lactate dehydrogenase levels leading to increased D-lactic acid productivity (2013), Biores. Technol., 146, 736-739.
[Chen 2015] Chen, C.M.; Chen, S.M.; Chien, P.J.; Yu, H.Y. Development of an enzymatic assay system of D-lactate using D-lactate dehydrogenase and a UV-LED fluorescent spectrometer (2015), J. Pharm. Biomed. Anal., 116, 150-155.
[Lee 2019] Lee, H.S.; Park, J.; Yoo, Y.J.; Yeon, Y.J. Engineering D-lactate dehydrogenase from Pediococcus acidilactici for improved ctivity on 2-hydroxy acids with bulky C3 functional group (2019), Appl. Biochem. Biotechnol., 189, 1141-1155 .